A pathway in Homo sapiens.

Steps of the pathway:
- TF binds TFR1 (TFRC)
- TF binds TFR2
- TFR1 (TFRC) is linked to STEAP3 + clathrin-coated early endosome
- clathrin-coated early endosome -> late endosome
- late endosome => lysosome
- TFR1 (TFRC) [late endosome] => TFR1 (TFRC) (PMID 8681959)
- TFR1 (TFRC) -> TF
- H+ -> FeII (also taking part, side not shown in the drawing: FeII [late endosome]; with SLC11A2)
- FeII => FeII
- FeII => mitochondrion
- FeII => FeIII
- FeIII => FeIII
- FeIII [late endosome] => FeII [late endosome]
- TfR1 RNA (TFRC) modifies TFR1 (TFRC) (stimulated by IRP1 (ACO1); promoted by IREB2)
- FTH1RNA => Ferritin (stimulated by IRP1 (ACO1); promoted by IREB2)
- foetal TF => foetal liver
- foetal liver => cell (with foetal HAMP?)
- cell -> maternal liver (dashed line)
- maternal liver -| TF

Also drawn, without a connecting line: FeIII; HAMP; TF; FeIII [clathrin-coated early endosome]; STEAP3 [clathrin-coated early endosome]; TF [late endosome]; TF [clathrin-coated early endosome]; TFR1 (TFRC) [clathrin-coated early endosome]; STEAP3 [late endosome]; MCOLN1 [late endosome]; SLC11A2 [lysosome]; MCOLN1 [lysosome]; SLC40A1; HEPHL1

Gene products (12): SLC40A1, HAMP, TF, IREB2, HEPHL1, ACO1, TFRC, STEAP3, SLC11A2, MCOLN1, TFR2, FTH1

Small molecules: FeII, FeIII

Pathway name: Iron metabolism in placenta
Organism: Homo sapiens. WikiPathways WP2007.
Classified as: iron transport pathway; iron homeostasis pathway

During pregnancy, iron is transported from mother to fetus across the placenta. Iron is essential for many biological processes, including the transfer of oxygen in blood, but it can also be toxic. Elaborate and elegant mechanisms have evolved to make sure that the potential for oxidative damage is minimized. This description of Iron pathway through the placenta, and its regulation is purposed to understand the effect of Iron deficiency or Iron overload of the mother on the fetus.


Proteins on this pathway have targeted assays available via the CPTAC Assay Portal.

Diagram labels: signal ?; pH 6-7; pH 5-6; Apical; basolateral; transporter ?; unknown interactions; stimulate
Notes on components:
- TFR1 (TFRC): Transferrin receptor
- TFR2: Transferrin receptor
Literature for components:
- SLC40A1: PMID 12547239
- foetal HAMP?: PMID 21543532
- HEPHL1: PMID 16274220, 20685892
- HAMP: PMID 21346250, 19528880
- IRP1 (ACO1): PMID 9950149, 21566147
- STEAP3: PMID 16227996
- TFR1 (TFRC): PMID 2227617
- TFR1 (TFRC): PMID 21699959
- MCOLN1: PMID 18794901
- SLC11A2: PMID 9242408, 12547239
- TFR2: PMID 19682329
- TF: PMID 3218790, 12949720
References:
- Callus BA et al. (1996) Effects of overexpression of the transferrin receptor on the rates of transferrin recycling and uptake of non-transferrin-bound iron. Eur J Biochem. PMID 8681959
- Steere AN et al. (2011) Kinetics of iron release from transferrin bound to the transferrin receptor at endosomal pH. Biochim Biophys Acta. PMID 21699959
- Chen J et al. (2009) Transferrin-directed internalization and cycling of transferrin receptor 2. Traffic. PMID 19682329
- Ganz T (2011) Hepcidin and iron regulation, 10 years later. Blood. PMID 21346250
- Macara IG et al. (1972) The formation of ferritin from apoferritin. Kinetics and mechanism of iron uptake. Biochem J. PMID 5075227
- Bergamaschi G et al. (1990) Transferrin receptor expression in the human placenta. Haematologica. PMID 2227617
- Zoller H et al. (2002) Mechanisms of iron mediated regulation of the duodenal iron transporters divalent metal transporter 1 and ferroportin 1. Blood Cells Mol Dis. PMID 12547239
- Gunshin H et al. (1997) Cloning and characterization of a mammalian proton-coupled metal-ion transporter. Nature. PMID 9242408
- Ohgami RS et al. (2005) Identification of a ferrireductase required for efficient transferrin-dependent iron uptake in erythroid cells. Nat Genet. PMID 16227996
- Bou-Abdallah F et al. (2004) The putative "nucleation site" in human H-chain ferritin is not required for mineralization of the iron core. Biochemistry. PMID 15065877
- Chen H et al. (2010) Identification of zyklopen, a new member of the vertebrate multicopper ferroxidase family, and characterization in rodents and human cells. J Nutr. PMID 20685892
- Griffiths TA et al. (2005) Recombinant expression and functional characterization of human hephaestin: a multicopper oxidase with ferroxidase activity. Biochemistry. PMID 16274220
- Habtemichael EN et al. (2011) Kinetic evidence that Glut4 follows different endocytic pathways than the receptors for transferrin and alpha2-macroglobulin. J Biol Chem. PMID 21252237
- Stys A et al. (2011) Iron regulatory protein 1 outcompetes iron regulatory protein 2 in regulating cellular iron homeostasis in response to nitric oxide. J Biol Chem. PMID 21566147
- Hower V et al. (2009) A general map of iron metabolism and tissue-specific subnetworks. Mol Biosyst. PMID 19381358
- Baraibar MA et al. (2010) Unraveling of the E-helices and disruption of 4-fold pores are associated with iron mishandling in a mutant ferritin causing neurodegeneration. J Biol Chem. PMID 19923220
- Hudson DM et al. (2008) Neither human hephaestin nor ceruloplasmin forms a stable complex with transferrin. J Cell Biochem. PMID 18022819
- Bou-Abdallah F et al. (2005) Unique iron binding and oxidation properties of human mitochondrial ferritin: a comparative analysis with Human H-chain ferritin. J Mol Biol. PMID 15755449
- Georgieff MK et al. (1999) Increased placental iron regulatory protein-1 expression in diabetic pregnancies complicated by fetal iron deficiency. Placenta. PMID 9950149
- Mandò C et al. (2011) Transferrin receptor gene and protein expression and localization in human IUGR and normal term placentas. Placenta. PMID 21036394
- Gambling L et al. (2011) Fetal regulation of iron transport during pregnancy. Am J Clin Nutr. PMID 21543532
- Puri C (2009) Loss of myosin VI no insert isoform (NoI) induces a defect in clathrin-mediated endocytosis and leads to caveolar endocytosis of transferrin receptor. J Biol Chem. PMID 19840950
- Dezier JF et al. (1988) [The coefficient of saturation of iron in transferrin]. Ann Biol Clin (Paris). PMID 3218790
- Anderson GJ et al. (2009) Iron absorption and metabolism. Curr Opin Gastroenterol. PMID 19528880
- Zoller H et al. (2003) Duodenal cytochrome b and hephaestin expression in patients with iron deficiency and hemochromatosis. Gastroenterology. PMID 12949720
- Dong XP et al. (2008) The type IV mucolipidosis-associated protein TRPML1 is an endolysosomal iron release channel. Nature. PMID 18794901